Pathway figure: Wide variety of glycoconjugates such as heparin sulfate proteoglycan (HSPG), chondrotin sulfate proteoglycan (CSPG), N-glycosylated cystatin C, and galectins-1 are involved in signaling pathways inducing proliferation and self-renewal of NSCs
Paper: Functional roles of gangliosides in neurodevelopment--An overview of recent advances. Robert K. Yu, et al. Neurochem Res. ;37(6):1230-1244. PMC3895947, Figure 4
Text mining of the figure suggests these Homo sapiens genes: LIF, LIFR, GRB2, STAT3

Caption: A wide variety of glycoconjugates such as heparin sulfate proteoglycan (HSPG), chondrotin sulfate proteoglycan (CSPG), N-glycosylated cystatin C, and galectins-1 are involved in signaling pathways inducing proliferation and self-renewal of NSCs. The Ras-MAPK pathway mediating the proliferation signal is modulated in the lipid rafts, cell-surface microdomains rich in GSLs (e.g., GD3). Modification of GSL expression represses the Ras-MAPK pathway but not the JAK-STAT pathway (inducing astrocyte differentiation) and the PI3K-Akt pathway (inducing survival), suggesting a specific role of GSLs in the Ras-MAPK pathway. The glycoconjugate antigens and related molecules are indicated in red. (Reproduced from [])
